Regulon: NtrC regulon
Organism: Rhodobacter sphaeroides 2.4.1
Source: RegPrecise 3
Regulator type: Transcription factor
Regulation mode: activator (repressor)
Size: 12 genes in 4 operons
Method: comparative genomics reconstruction; positions are relative to the first gene's start codon
Biological process: Nitrogen assimilation
Effector: Phosphorylated NtrB, signal histidine kinase
Regulator family: Fis
Regulator locus tag: RSP_2838
Regulog: NtrC - Rhodobacterales

Regulated operons:
- ureD-ureA-ureB. Site: TGCCCGATCCTTGAGCG at -124 (score 4.2). Genes: ureD (RSP_0310): Urease accessory protein, UreD; ureA (RSP_0309): Urease, gamma subunit (EC 3.5.1.5); ureB (RSP_0308): Urease, beta subunit (EC 3.5.1.5).
- glnB-glnA. Site: TGCACAAAAATCGGGCG at -126 (score 4.7). Genes: glnB (RSP_0146): Nitrogen regulatory protein P-II; glnA (RSP_0147): Glutamine synthetase type I (EC 6.3.1.2).
- glnK-amtB2. Site: TGCATTAAAATTGGGCG at -159 (score 4.5). Genes: glnK (RSP_0889): Nitrogen regulatory protein P-II; amtB2 (RSP_0888): Ammonium transporter.
- nifR3-ntrB-ntrC-ntrY-ntrX. Sites: CGCCCAATAAATGTGCA at -108 (score 4.8); CGCACAAGGAATAGGCA at -18 (score 4.4). Genes: nifR3 (RSP_2836): Predicted oxidoreductase, FAD binding; ntrB (RSP_2837): Nitrogen regulation protein NR(II) (EC 2.7.3.-); ntrC (RSP_2838): Nitrogen regulation protein NR(I), Fis family; ntrY (RSP_2839): Nitrogen regulation protein NtrY, sensor kinase (EC 2.7.3.-); ntrX (RSP_2840): Nitrogen assimilation transcriptional regulator NtrX, Fis family.
